MNXR184712: reaction in the MetaNetX namespace

Reaction: S-adenosyl-L-homocysteine + N(omega),N(omega)-dimethyl-L-arginine residue + 3 H(+) = S-adenosyl-L-methionine + Cytochrome-c-N-O-methyl-arginines
Mass and charge balanced.
Compounds:
- S-adenosyl-L-homocysteine (MNXM1102167; chebi:57856), C14H20N6O5S, charge 0, SMILES NC1=NC=NC2=C1N=CN2[C@@H]1O[C@H](CSCC[C@H]([NH3+])C(=O)[O-])[C@@H](O)[C@H]1O
- N(omega),N(omega)-dimethyl-L-arginine residue (MNXM158236; chebi:61896), C8H16N4O*2, charge 0, SMILES [*]N[C@@H](CCCNC(=N)N(C)C)C([*])=O
- H(+) (MNXM1; mnx:PROTON), H, charge 1, SMILES [H+]
- S-adenosyl-L-methionine (MNXM1363767; chebi:59789), C15H23N6O5S, charge 1, SMILES C[S+](CC[C@H]([NH3+])C(=O)[O-])C[C@H]1O[C@@H](N2C=NC3=C2N=CN=C3N)[C@H](O)[C@@H]1O
- Cytochrome-c-N-O-methyl-arginines (MNXM507435; seedM:cpd26776), C7H16N4O*2, charge 2, SMILES [*][NH2+][C@@H](CCCNC(=[NH2+])NC)C([*])=O

The same reaction in each source database:
- ModelSEED rxn42619: S-Adenosyl-L-methionine + Cytochrome-c-N-O-methyl-arginines = S-Adenosyl-homocysteine + H+ + Protein-N-omega-dimethyl-arginine
